CLN3 (Homo sapiens): relations recorded in Comparative Toxicogenomics Database
This database curates links between chemicals and genes. Its gene-to-gene pairs are inferred by rule, often only because both genes are linked to the same chemical, so the cited papers may not show a direct effect.

CLN3 has its expression controlled by NOG [PMID 27188386].
CLN3 is affected by 17beta-estradiol [PMID 31614463]; CGP 52608 [PMID 28238834]; Selenium [PMID 19244175]; Vitamin E [PMID 19244175]; Yessotoxin [PMID 30679557]; acrolein [PMID 32699268]; aflatoxin B1 [PMID 30157460]; alpha-pinene [PMID 32699268]; atrazine [PMID 22378314]; benzo[a]pyrene [PMID 20106945]; caffeine [PMID 35688186]; cisplatin [PMID 27392435]; cobalt dichloride [PMID 19376846]; copper(II) sulfate [PMID 19549813]; cyclosporin A [PMID 20106945, 25562108]; dorsomorphin [PMID 27188386]; doxorubicin [PMID 29803840]; folic acid [PMID 21867686, 25629700]; ionomycin [PMID 15477007, 25613284]; ivermectin [PMID 32959892]; ozone [PMID 32699268, 35430440]; p-chloromercuribenzoic acid [PMID 26272509, 27188386]; paracetamol [PMID 25704631, 33387578]; phenylmercury acetate [PMID 26272509, 27188386]; phorbol 13-acetate 12-myristate [PMID 15477007, 25613284].
CLN3 is affected by pyrrolidine dithiocarbamate [PMID 15477007]; quercetin [PMID 35688186]; sodium arsenite [PMID 34032870]; sunitinib [PMID 31533062]; tert-butyl hydroperoxide [PMID 15336504]; torkinib [PMID 30679557]; tunicamycin [PMID 29453283]; valproic acid [PMID 23179753, 25979313, 29154799]; volatile organic compound [PMID 32699268]; zoledronic acid [PMID 24714768].
CLN3 is in a complex with RORA.